Pathway figure: NSAIDs significantly induce autophagy
Paper: Autophagy: novel applications of nonsteroidal anti‐inflammatory drugs for primary cancer. Chen Yu, et al. Cancer Med. 2018 Feb;7(2):471-484. PMC5806108, Figure 1
Text mining of the figure suggests these Homo sapiens genes: HGF, ATG12, ATG5, ATG7, MTOR

Caption: NSAIDs significantly induce autophagy. The most important pathway is mTOR signaling pathway, including PI3K/AKT and AMPK/mTOR. Similarly, NSAIDs also regulate directly the target genes, such as LC3B, P62, P53, Atg5, Atg12, and HIF‐1, the latest Discovered.
